# polynucleotide 3'-phosphohydrolase
KEGG reaction R02248

Equation:
3'-Phosphopolynucleotide + H2O <=> Polynucleotide + Orthophosphate

Compounds:
* H2O (C00001, H2O)
* Orthophosphate (C00009, H3PO4)
* Polynucleotide (C00419, C10H17O10PR2(C5H8O6PR)n)
* 3'-Phosphopolynucleotide (C03463, C10H18O13P2R2(C5H8O6PR)n)

Substrate-product pairs:
* Polynucleotide / 3'-Phosphopolynucleotide (RC00078)

Enzymes:
* polynucleotide 3'-phosphatase (EC 3.1.3.32)

Cross-references:
* RHEA: 14116
